Caption: Demonstration of the potential antioxidant and protective effects of GA in LPS‐induced ARDS/ALI. LPS triggers inflammatory cascades leading to disruption of epithelial–alveolar membrane integrity, pro‐inflammatory cytokine release (IL‐6, IL‐1β, IL‐17A), fluid passage, and edema, ultimately resulting in ARDS and ALI. These processes are associated with downregulation of tight junction and water channel proteins (Claudin‐5, ZO‐1, AQP2). Gallic acid enhances IL‐10 signaling, which activates AKT1 and inactivates GSK3β, thereby promoting NRF2‐mediated antioxidant defense. Through these pathways, gallic acid reduces inflammation, preserves barrier integrity, and mitigates lung tissue damage. ALI, acute lung injury; AKT1, serine/threonine kinase 1; AQP2, aquaporin 2; ARDS, Acute respiratory distress syndrome; Clau‐5, Claudin 5; GSK3β, Glycogen synthase kinase‐3 beta; IL17A, Interleukin‐17A; IL‐6, Interleukin‐6; IL‐1β, Interleukin 1 beta; LPS, lipopolysaccharide; NRF2, Nuclear factor erythroid 2–related factor 2; ZO‐1, Zonula Occludens 1
Paper: Protective Effects of Gallic Acid in LPS‐Induced Lung Injury via Modulation of Oxidative Stress: AKT1/NRF2 and IL‐10 Signaling. Onur Unal, et al. J Biochem Mol Toxicol. 2026 Mar 12;40(3). PMC12981322, F1
Pathway figure: Demonstration of the potential antioxidant and protective effects of GA in LPS‐induced ARDS/ALI
